Text mining of the figure suggests these Homo sapiens genes: FMR1, CPEB3, FOS, BTG2, GABRA1, ATXN1, GRM1, GRB2, ADCY1, KIT, KSR1, ADAM11, PPP3R1, NRG1, CRAT, SPRED1, SHANK2, PAFAH1B1, PAIP2, TIMP3, ESR1, DMRT3, FGF14, EIF4E, CACNB4, STAT1, ATE1, MYC, SRF, ETS1, HIPK2, ZNF385A, MAPK10, PBX3, NFATC3, NOVA1

Caption: Ingenuity pathway analysis of miR-221 and miR-483 target genes. (a) -log(P values) for significantly overrepresented canonical pathways (mitogen-activated protein kinase (MAPK)/extracellular signal-regulated kinase [ERK] and neurotrophin-3 (NT3)/Trk signaling) and biological functions (learning and locomotion) among miR-221 target genes. (b) Combined MAPK/ERK signaling and neurotrophin/Trk signaling pathways. Yellow symbols are targets of miR-221. (c) miR-221 target genes implicated in learning. (d) miR-221 target genes implicated in locomotion.
Paper: Prefrontal microRNA-221 Mediates Environmental Enrichment-Induced Increase of Locomotor Sensitivity to Nicotine. Adrian M. Gomez, et al. Int J Neuropsychopharmacol. 2016 Jan;19(1):pyv090. PMC4772274, F2
Pathway figure: Ingenuity pathway analysis of miR-221 and miR-483 target genes
